Automatic matches of the figure's words to Homo sapiens gene names (unchecked): CD44, NANOG, SOX2, BCL2

Caption: Regulation of HA-CD44 binding-activated signaling pathways. Activity of the signaling pathways promoted by HA-CD44 binding is regulated by miRNAs from both upstream and downstream. Each miRNA regulates the signaling pathway to promote special cellular behaviors.
Paper: A Narrative Review on CD44’s Role in Glioblastoma Invasion, Proliferation, and Tumor Recurrence. Akihiro Inoue, et al. Cancers (Basel). 2023 Oct;15(19). PMC10572085, F5
Pathway figure: HA-CD44 binding-activated signaling pathways
